Organism: Homo sapiens
Source: HGNC, functional category of intercellular communication
Parent category: receptor

Members (30):
1. TAS1R1, TAS1R2, TAS1R3, TAS2R1, TAS2R10, TAS2R13, TAS2R14, TAS2R16, TAS2R19, TAS2R20, TAS2R3, TAS2R30, TAS2R31, TAS2R33, TAS2R36, TAS2R38, TAS2R39, TAS2R4, TAS2R40, TAS2R41, TAS2R42, TAS2R43, TAS2R45, TAS2R46, TAS2R5, TAS2R50, TAS2R60, TAS2R7, TAS2R8, TAS2R9

Category: taste